Pathway: polypeptide chain elongation
Organism: Histophilus somni (strain 2336) (Haemophilus somnus)

Class: Protein biosynthesis

Member: Elongation factor P, gene efp (HSM_0329), UniProt B0UWM5
  Location: Cytoplasm
  Function: Involved in peptide bond synthesis. Alleviates ribosome stalling that occurs when 3 or more consecutive Pro residues or the sequence PPG is present in a protein, possibly by augmenting the peptidyl transferase activity of the ribosome. Modification of Lys-34 is required for alleviation.
  Evidence for the pathway: by sequence model
